WDR1: innate immunity interactions
Curated in InnateDB. Organism: Homo sapiens.

ISG15 interacts with WDR1 (physical association). affinity chromatography technology, PMID 16009940; unspecified method, epithelial cell, cervical cancer cell line, PMID 16009940